Expression of  pathway genes during fruit ripening in A
Natural Variation in Monoterpene Synthesis in Kiwifruit: Transcriptional Regulation of Terpene Synthases by NAC and ETHYLENE-INSENSITIVE3-Like Transcription Factors. Niels J. Nieuwenhuizen, et al. Plant Physiol. 2015 Apr;167(4):1243-1258. PMC4378164, F5

Expression of pathway genes during fruit ripening in A. arguta (black bars, ripening stages a0, a3, and a5; see text) and A. chinensis (gray bars, ripening stages c0, c2, and c4; see text). Real-time analyses were performed on pooled fruit samples using the gene-specific primers given in Supplemental Table S2. Error bars are based on four technical replicates, and data were normalized against the housekeeping gene EF1α. Error bars represent ±se. pathway intermediate abbreviations are: CDP-ME, 4-diphosphocytidyl-methylerythritol; CDP-MEP, 4-diphosphocytidyl-methylerythritol 2-phosphate; DXP, deoxyxylulose 5-phosphate; GAP, glyceraldehyde 3-phosphate; HBMPP, hydroxymethylbutenyl 4-diphosphate; and ME-cPP, methylerythritol 2,4-cyclodiphosphate. Enzyme abbreviations in bold are: CMK, CDP-ME kinase (EC 2.7.1.148); CMS, CDP-ME synthase (EC 2.7.7.60); DXR, DXP reductoisomerase (EC 1.1.1.267); DXS, DXP synthase (EC 2.2.1.7); HDR, HMBPP reductase (EC 1.17.1.2); HDS, HMBPP synthase (EC 1.17.4.3); IDI, IDP isomerase (EC 5.3.3.2); MCS, ME-cPP synthase (EC 4.6.1.12); and ssGDPS, geranyl diphosphate synthase small subunit (EC 2.5.1.1). Enzymes considered to be rate determining according to the literature are boxed. *, TPS data are shown in .

Candidate Homo sapiens genes, from OCR of the figure and alias matching: CD2AP, C2, GATA3, RASA1, CXCL9
